Reaction: UDPglucuronate + alpha-Naphthol <-> UDP + 1-Naphthol glucuronide (SABIO-RK)

Canis familiaris: glucuronosyltransferase (EC 2.4.1.17), UGT2B31 (Q6K1J1). Source: Cloning and characterisation of the first drug-metabolising canine UDP-glucuronosyltransferase of the 2B subfamily (PMID 12694866).
  alpha-Naphthol + UDPglucuronate => 1-Naphthol glucuronide + UDP; tissue liver; rate law Michaelis-Menten; recombinant; pH 7.4, 37 °C; concentration(UDPglucuronate) 0.002 M, concentration(alpha-Naphthol) 0 to 0.0005 M, Vmax 1.85e-09 ± 4.5e-10 mol s^-1 g^-1, concentration(unknown compound) 0.005 to 0.03 mg/ml, Km(alpha-Naphthol) 0.00022 ± 3e-05 M, Vmax/Km(alpha-Naphthol) 8.333e-06 ± 1e-06 l g^-1 s^-1
Homo sapiens: glucuronosyltransferase (EC 2.4.1.17), UGT1A9 (O60656). Source: Human udp-glucuronosyltransferases: isoform selectivity and kinetics of 4-methylumbelliferone and 1-naphthol glucuronidation, effects of organic solvents, and inhibition by diclofenac and probenecid (PMID 15039294).
  UDPglucuronate + alpha-Naphthol => 1-Naphthol glucuronide + UDP; rate law Hill Cooperativity; recombinant; pH 7.4, 37 °C; concentration(unknown compound) 0.3333 mg/ml, concentration(UDPglucuronate) 0.005 M, concentration(alpha-Naphthol) 5e-07 to 1.5e-05 M, Vmax 5.833e-10 ± 1.333e-11 mol s^-1 g^-1, S_half(alpha-Naphthol) 1.3e-06 ± 1e-07 M, Hill coefficient(alpha-Naphthol) 2.2 ± 0.2
  alpha-Naphthol + UDPglucuronate => UDP + 1-Naphthol glucuronide
Homo sapiens: glucuronosyltransferase (EC 2.4.1.17), UGT2B7 (P16662). Source: Cloning and characterisation of the first drug-metabolising canine UDP-glucuronosyltransferase of the 2B subfamily (PMID 12694866).
  alpha-Naphthol + UDPglucuronate => 1-Naphthol glucuronide + UDP; tissue liver; rate law Michaelis-Menten; recombinant; pH 7.4, 37 °C; concentration(UDPglucuronate) 0.002 M, Vmax 4e-09 to 4.833e-09 mol s^-1 g^-1, Km(alpha-Naphthol) 0.00026 to 0.00032 M, concentration(alpha-Naphthol) 0 to 0.0005 M, Vmax/Km(alpha-Naphthol) 1.533e-05 to 1.55e-05 l g^-1 s^-1, concentration(unknown compound) 0.005 to 0.03 mg/ml
Homo sapiens: glucuronosyltransferase (EC 2.4.1.17), UGT2B7 (P16662). Source: Human udp-glucuronosyltransferases: isoform selectivity and kinetics of 4-methylumbelliferone and 1-naphthol glucuronidation, effects of organic solvents, and inhibition by diclofenac and probenecid (PMID 15039294).
  alpha-Naphthol + UDPglucuronate => 1-Naphthol glucuronide + UDP; rate law Hill Cooperativity; recombinant; pH 7.4, 37 °C; concentration(alpha-Naphthol) 2.5e-05 to 0.0008 M, concentration(unknown compound) 0.5 mg/ml, Hill coefficient(alpha-Naphthol) 2 ± 0.2, Vmax 7.333e-10 ± 1.667e-11 mol s^-1 g^-1, concentration(UDPglucuronate) 0.005 M, S_half(alpha-Naphthol) 0.000107 ± 5e-06 M
  UDPglucuronate + alpha-Naphthol => 1-Naphthol glucuronide + UDP
Homo sapiens: glucuronosyltransferase (EC 2.4.1.17), UGT1A6 (P19224). Source: Human udp-glucuronosyltransferases: isoform selectivity and kinetics of 4-methylumbelliferone and 1-naphthol glucuronidation, effects of organic solvents, and inhibition by diclofenac and probenecid (PMID 15039294).
  alpha-Naphthol + UDPglucuronate => 1-Naphthol glucuronide + UDP; rate law Hill Cooperativity; recombinant; pH 7.4, 37 °C; Hill coefficient(alpha-Naphthol) 1.3 ± 0.01, concentration(alpha-Naphthol) 5e-07 to 2e-05 M, S_half(alpha-Naphthol) 3.1e-06 ± 2e-08 M, concentration(unknown compound) 0.00083 mg/ml, concentration(UDPglucuronate) 0.005 M, Vmax 3.266e-07 ± 1.233e-09 mol s^-1 g^-1
  UDPglucuronate + alpha-Naphthol => 1-Naphthol glucuronide + UDP
Homo sapiens: glucuronosyltransferase (EC 2.4.1.17), UGT1A6 (P19224). Source: The human UDP-glucuronosyltransferase: identification of key residues within the nucleotide-sugar binding site (PMID 17578897).
  UDPglucuronate + alpha-Naphthol => UDP + 1-Naphthol glucuronide; tissue liver; rate law Michaelis-Menten; recombinant; pH 7.4, 37 °C; concentration(UDPglucuronate) 0.005 M, concentration(alpha-Naphthol) 1e-06 to 0.0002 M, concentration(unknown compound) 0.036 to 1 mg/ml, Km(alpha-Naphthol) 2.7e-06 ± 3e-07 M, Vmax 3.55e-08 ± 2.167e-09 mol s^-1 g^-1
  UDPglucuronate + alpha-Naphthol => 1-Naphthol glucuronide + UDP; tissue liver
  alpha-Naphthol + UDPglucuronate => UDP + 1-Naphthol glucuronide; tissue liver
Homo sapiens: glucuronosyltransferase (EC 2.4.1.17), UGT1A6 (P19224). Source: Influence of mutations associated with Gilbert and Crigler-Najjar type II syndromes on the glucuronidation kinetics of bilirubin and other UDP-glucuronosyltransferase 1A substrates (PMID 18004206).
  alpha-Naphthol + UDPglucuronate => 1-Naphthol glucuronide + UDP; rate law Hill Cooperativity; recombinant; pH 7.4, 37 °C; concentration(UDPglucuronate) 0.005 M, S_half(alpha-Naphthol) 1e-06 ± 1e-08 M, concentration(unknown compound) 0.0005 mg/ml, Vmax 3.136e-07 ± 9.833e-10 mol s^-1 g^-1, concentration(alpha-Naphthol) 2.5e-07 to 2e-05 M, Vmax/S_half(alpha-Naphthol) 0.1511 l g^-1 s^-1, Hill coefficient(alpha-Naphthol) 1.4 ± 0.02
  UDPglucuronate + alpha-Naphthol => UDP + 1-Naphthol glucuronide
Homo sapiens: glucuronosyltransferase (EC 2.4.1.17), UGT1A1 (P22309). Source: Human udp-glucuronosyltransferases: isoform selectivity and kinetics of 4-methylumbelliferone and 1-naphthol glucuronidation, effects of organic solvents, and inhibition by diclofenac and probenecid (PMID 15039294).
  UDPglucuronate + alpha-Naphthol => 1-Naphthol glucuronide + UDP; rate law Hill Cooperativity; recombinant; pH 7.4, 37 °C; concentration(UDPglucuronate) 0.005 M, concentration(unknown compound) 0.3333 mg/ml, S_half(alpha-Naphthol) 0.000345 ± 9e-06 M, concentration(alpha-Naphthol) 5e-05 to 0.001 M, Vmax 4.333e-09 ± 1e-10 mol s^-1 g^-1, Hill coefficient(alpha-Naphthol) 1.3 ± 0.1
  UDPglucuronate + alpha-Naphthol => 1-Naphthol glucuronide + UDP
Homo sapiens: glucuronosyltransferase (EC 2.4.1.17), UGT1A1 (P22309). Source: Influence of mutations associated with Gilbert and Crigler-Najjar type II syndromes on the glucuronidation kinetics of bilirubin and other UDP-glucuronosyltransferase 1A substrates (PMID 18004206).
  UDPglucuronate + alpha-Naphthol => UDP + 1-Naphthol glucuronide; rate law Hill Cooperativity; recombinant; pH 7.4, 37 °C; concentration(alpha-Naphthol) 2.5e-05 to 0.001 M, concentration(unknown compound) 0.5 mg/ml, Hill coefficient(alpha-Naphthol) 1.4 ± 0.1, Vmax/S_half(alpha-Naphthol) 9.333e-06 l g^-1 s^-1, Vmax 4.567e-09 ± 1.45e-10 mol s^-1 g^-1, concentration(UDPglucuronate) 0.005 M, S_half(alpha-Naphthol) 0.000266 ± 1.4e-05 M
  UDPglucuronate + alpha-Naphthol => 1-Naphthol glucuronide + UDP
  alpha-Naphthol + UDPglucuronate => 1-Naphthol glucuronide + UDP
Homo sapiens: glucuronosyltransferase (EC 2.4.1.17), UGT1A3 (P35503). Source: Human udp-glucuronosyltransferases: isoform selectivity and kinetics of 4-methylumbelliferone and 1-naphthol glucuronidation, effects of organic solvents, and inhibition by diclofenac and probenecid (PMID 15039294).
  UDPglucuronate + alpha-Naphthol => 1-Naphthol glucuronide + UDP; rate law Substrate inhibition; recombinant; pH 7.4, 37 °C; concentration(unknown compound) 0.5 mg/ml, Vmax 1.7e-09 ± 4e-10 mol s^-1 g^-1, concentration(UDPglucuronate) 0.005 M, Km(alpha-Naphthol) 0.001768 ± 0.000524 M, concentration(alpha-Naphthol) 0.0001 to 0.003 M, Ki(alpha-Naphthol) 0.000938 ± 0.000303 M
  UDPglucuronate + alpha-Naphthol => UDP + 1-Naphthol glucuronide
Homo sapiens: glucuronosyltransferase (EC 2.4.1.17), UGT1A3 (P35503). Source: Influence of mutations associated with Gilbert and Crigler-Najjar type II syndromes on the glucuronidation kinetics of bilirubin and other UDP-glucuronosyltransferase 1A substrates (PMID 18004206).
  alpha-Naphthol + UDPglucuronate => UDP + 1-Naphthol glucuronide; rate law Allosteric feedback inhibition; recombinant; pH 7.4, 37 °C; Vmax/Km(alpha-Naphthol) 1.667e-06 l g^-1 s^-1, Ki(alpha-Naphthol) 760 ± 12, concentration(alpha-Naphthol) 5e-05 to 0.003 M, concentration(UDPglucuronate) 0.005 M, Km(alpha-Naphthol) 0.001934 ± 2.3e-05 M, concentration(unknown compound) 0.5 mg/ml, Vmax 3.083e-09 ± 2.667e-11 mol s^-1 g^-1
  UDPglucuronate + alpha-Naphthol => 1-Naphthol glucuronide + UDP
Homo sapiens: glucuronosyltransferase (EC 2.4.1.17), UGT1A7 (Q9HAW7). Source: Human udp-glucuronosyltransferases: isoform selectivity and kinetics of 4-methylumbelliferone and 1-naphthol glucuronidation, effects of organic solvents, and inhibition by diclofenac and probenecid (PMID 15039294).
  alpha-Naphthol + UDPglucuronate => UDP + 1-Naphthol glucuronide; rate law Hill Cooperativity; recombinant; pH 7.4, 37 °C; Hill coefficient(alpha-Naphthol) 2.3 ± 0.3, concentration(alpha-Naphthol) 5e-07 to 2e-05 M, concentration(UDPglucuronate) 0.005 M, S_half(alpha-Naphthol) 1.4e-06 ± 1e-07 M, Vmax 1.233e-09 ± 3.333e-11 mol s^-1 g^-1, concentration(unknown compound) 0.1666 mg/ml
  UDPglucuronate + alpha-Naphthol => 1-Naphthol glucuronide + UDP
Homo sapiens: glucuronosyltransferase (EC 2.4.1.17), UGT1A10 (Q9HAW8). Source: Human udp-glucuronosyltransferases: isoform selectivity and kinetics of 4-methylumbelliferone and 1-naphthol glucuronidation, effects of organic solvents, and inhibition by diclofenac and probenecid (PMID 15039294).
  alpha-Naphthol + UDPglucuronate => UDP + 1-Naphthol glucuronide; rate law Michaelis-Menten; recombinant; pH 7.4, 37 °C; concentration(alpha-Naphthol) 1e-06 to 5e-05 M, concentration(unknown compound) 0.0208 mg/ml, Km(alpha-Naphthol) 2e-06 ± 1e-07 M, concentration(UDPglucuronate) 0.005 M, Vmax 2.155e-08 ± 4.333e-10 mol s^-1 g^-1
Homo sapiens: glucuronosyltransferase (EC 2.4.1.17), UGT1A10 (Q9HAW8). Source: Influence of mutations associated with Gilbert and Crigler-Najjar type II syndromes on the glucuronidation kinetics of bilirubin and other UDP-glucuronosyltransferase 1A substrates (PMID 18004206).
  UDPglucuronate + alpha-Naphthol => UDP + 1-Naphthol glucuronide
  alpha-Naphthol + UDPglucuronate => 1-Naphthol glucuronide + UDP; rate law Allosteric feedback inhibition; recombinant; pH 7.4, 37 °C; concentration(UDPglucuronate) 0.005 M, Vmax 9.353e-08 ± 1.917e-09 mol s^-1 g^-1, concentration(unknown compound) 0.0025 mg/ml, concentration(alpha-Naphthol) 1e-06 to 3e-05 M, Vmax/Km(alpha-Naphthol) 0.02338 l g^-1 s^-1, Km(alpha-Naphthol) 4e-06 ± 1e-07 M, Ki(alpha-Naphthol) 3e-05 ± 1.5e-06 M
Homo sapiens: glucuronosyltransferase (EC 2.4.1.17), UGT1A8 (Q9HAW9). Source: Human udp-glucuronosyltransferases: isoform selectivity and kinetics of 4-methylumbelliferone and 1-naphthol glucuronidation, effects of organic solvents, and inhibition by diclofenac and probenecid (PMID 15039294).
  alpha-Naphthol + UDPglucuronate => UDP + 1-Naphthol glucuronide; rate law Hill Cooperativity; recombinant; pH 7.4, 37 °C; concentration(alpha-Naphthol) 2.5e-05 to 0.0006 M, concentration(unknown compound) 0.05 mg/ml, S_half(alpha-Naphthol) 8.7e-05 ± 6e-06 M, Hill coefficient(alpha-Naphthol) 1.5 ± 0.1, concentration(UDPglucuronate) 0.005 M, Vmax 1.685e-08 ± 6.167e-10 mol s^-1 g^-1
  alpha-Naphthol + UDPglucuronate => UDP + 1-Naphthol glucuronide
Macaca mulatta: glucuronosyltransferase (EC 2.4.1.17), Q95KM4. Source: Isolation and characterization of a UDP-glucuronosyltransferase (UGT1A01) cloned from female rhesus monkey (PMID 12051676).
  UDPglucuronate + alpha-Naphthol => UDP + 1-Naphthol glucuronide; tissue liver; rate law Michaelis-Menten; recombinant; pH 7.1, 37 °C; Km(alpha-Naphthol) 0.00033 ± 5.7e-05 M, Vmax/Km(alpha-Naphthol) 2.817e-05 l g^-1 s^-1, Vmax 9.317e-09 ± 1.233e-09 mol s^-1 g^-1, concentration(UDPglucuronate) 0.002 M, concentration(unknown compound) 0.025 to 0.25 mg/ml